Pathway figure: Evasion of interferon-mediated immune response by arteriviruses
Paper: Evasion of interferon-mediated immune response by arteriviruses. Zhijie Jian, et al. Front Immunol. 2022;13:963923. PMC9454096, F1
Automatic matches of the figure's words to Homo sapiens gene names (unchecked): SP1, MAVS, IRF3, IRF7, TLR3, TRAF6, SP4, TANK, STAT2, SP2, ISG15
Automatic matches of the figure's words to Mus musculus gene names (unchecked): Sp1, Spl, Mavs, Irf3, Irf7, Tlr3, Traf6, Sp4, Tank, Stat2, Irf9, Sp2, Isg15

Caption: Interference of IFN induction and its downstream signaling pathway by Arteriviruses.
